(3R)-hydroxyhexanoyl-[ACP] (cpd43274) in ModelSEED biochemistry

Formed in:
- NADPH + H+ + 3-Oxohexanoyl-[acp] <=> NADP + (3R)-hydroxyhexanoyl-[ACP] (rxn51447)
Consumed in:
- (3R)-hydroxyhexanoyl-[ACP] <=> H2O + (2E)-Hexenoyl-[acp] (rxn51448)